Summary scheme: PCNA–ROCK1, JNK1–Stat3–14‐3‐3σ, and NPM pathways regulate the centrosome amplification triggered by high glucose, insulin, and palmitic acid
PCNA and JNK1‐Stat3 pathways respectively promotes and inhibits diabetes‐associated centrosome amplification by targeting at the ROCK1/14‐3‐3σ complex in human colon cancer HCT116 cells. Yu Cheng Lu, et al. J Cell Physiol. 2019 Jul;234(7):11511-11523. PMC6587713, F7

Summary scheme: PCNA–ROCK1, JNK1–Stat3–14‐3‐3σ, and NPM pathways regulate the centrosome amplification triggered by high glucose, insulin, and palmitic acid. The experimental treatment promotes centrosome amplification via PCNA–ROCK1, and NPM pathways and activates a feedback inhibition pathway of JNK1–Stat3–14‐3‐3σ. JNK1: c‐Jun N‐terminal kinase; NPM: nucleophosmin; PCNA: proliferating cell nuclear antigen; ROCK1: rho‐associated coiled‐coil containing protein kinase 1; Stat3: signal transducer and activator of transcription 3 [Color figure can be viewed at wileyonlinelibrary.com]

Text mining of the figure suggests these Homo sapiens genes: PCNA, NPM1, STAT3, YWHAQ
